2 reactions in ModelSEED biochemistry, ordered through shared intermediates.

1. rxn19288 | choline:(acceptor) 1-oxidoreductase | Choline + Acceptor <=> Betaine aldehyde + Donor-H2 | EC 1.1.99.1
2. rxn01867 | p-cumic alcohol:NAD+ oxidoreductase | H2O + NAD + Betaine aldehyde => NADH + 2 H+ + BET | EC 1.2.1.8; dG'0 -8.2 +/- 0.4 kcal/mol (eQuilibrator)

The MetaCyc pathway above is glycine betaine biosynthesis I (Gram-negative bacteria).
Classes: Choline Degradation; Betaine Biosynthesis; Amine and Polyamine Biosynthesis; Amine and Polyamine Degradation; Degradation/Utilization/Assimilation
Contained in: choline-O-sulfate degradation